20-Carboxy-leukotriene B4
Organism: Homo sapiens

Receptors in cell-cell communication lists:
LTB4R (Leukotriene B4 receptor 1): listed by MetaLinksDB; metabolite binding; score 825
LTB4R2 (Leukotriene B4 receptor 2): listed by MetaLinksDB; metabolite binding; score 829